MIR6085 (Homo sapiens): relations recorded in Comparative Toxicogenomics Database

MIR6085 is affected by 17beta-estradiol [PMID 30328349]; Aflatoxin B2 alpha [PMID 30157460]; aflatoxin B1 [PMID 30157460].